MtsB-Proteins (cpd27539) in ModelSEED biochemistry

formula C54H80R2CoN14O9-, charge -1; SMILES *[NH2+][C@@H](Cc1c[nH]c[n+]1[Co-4]123<-[N]4=C5C(C)=C6[N]1[C@H]([C@H](CC(N)=O)[C@@]6(C)CCC(=O)NC[C@@H](C)O)[C@]1(C)[N+]2=C(C(C)=C2[N]->3=C(C=C4C(C)(C)[C@@H]5CCC(N)=O)[C@@H](CCC(N)=O)[C@]2(C)CC(N)=O)[C@@H](CCC(N)=O)[C@]1(C)CC(N)=O)C(*)=O

Synonyms: a [Co(I) methanethiol-specific corrinoid protein]

MetaCyc MtsB-Proteins

Formed in:
- CoM + Methylated-MtsB-Proteins <=> H+ + Methyl CoM + MtsB-Proteins (rxn24638, EC 2.1.1.251)
- CoM + Methylated-MtsB-Proteins <=> H+ + MtsB-Proteins (rxn40598, EC 2.1.1.251)
- H2O + ATP + RH + a [Co(II) methanethiol-specific corrinoid protein] <=> ADP + Phosphate + 2 H+ + Acceptor + MtsB-Proteins (rxn59242)
Consumed in:
- H+ + Methyl sulfide + MtsB-Proteins <=> MTTL + Methylated-MtsB-Proteins (rxn24637, EC 2.1.1.251)
- MTTL + MtsB-Proteins <=> H2S + Methylated-MtsB-Proteins (rxn24639, EC 2.1.1.251)
- H+ + 3-Methylthiopropionate + MtsB-Proteins <=> 3-mercaptopropanoic acid + Methylated-MtsB-Proteins (rxn24640, EC 2.1.1.251)
- H+ + Methyl sulfide + MtsB-Proteins <=> MTTL (rxn43179)
- H+ + 3-Methylthiopropionate + MtsB-Proteins <=> 3-mercaptopropanoic acid (rxn43485)
- MTTL + MtsB-Proteins <=> H2S (rxn45128)